Pathway figure: MF on neuronal signaling pathway
Paper: Neurobiological effects and mechanisms of magnetic fields: a review from 2000 to 2023. Xuejia Wang, et al. BMC Public Health. 2024;24(NA). PMC11545338, F1
Text mining of the figure suggests these Homo sapiens genes: PIK3CA, PIK3CB, PIK3CD, PIK3CG, PIK3R3, PIK3R4, PIK3R5, PIK3R6, PIK3R1, PIK3R2, AKT1, AKT2, AKT3, EGFR, GRIN1, GRIN2A, GRIN2B, GRIN2C, GRIN2D, GRIN3A, GRIN3B, MTOR, EPHB2, MAPK1, MAPK3, PRRT2, PRKCA, PRKCB, PRKCD, PRKCE, PRKCG, PRKCH, PRKCI, PRKCQ, PRKCZ, PRKD3, CREB1, CREB3, CREB5, CREB3L1, CREB3L2, CREB3L3, CREB3L4, CREM, ATF1, ATF2, CAMK2G, CAMK4, CAMK1, CAMK1D, CAMK1G, CAMK2A, CAMK2B, CAMK2D

Caption: Effects of MF on neuronal signaling pathway. MF mainly affects EGFR-Akt-CREB, NMDAR-ERK-CREB, Ca2+ -dependent CaMK II/CREB signaling pathways
